Sucrose metabolism in Solanum lycopersicum (Tomato) (Lycopersicon esculentum)

Class: Glycan biosynthesis

Member: Acid beta-fructofuranosidase, gene TIV1, UniProt P29000, EC 3.2.1.26
  Hydrolysis of terminal non-reducing beta-D-fructofuranoside residues in beta-D-fructofuranosides.
  Location: Membrane; Single-pass type II membrane protein. Vacuole. Vacuole lumen
